Regulator: RNF128
Type: protein
Organism: Homo sapiens
Identifier: Q8TEB7
Protein name: E3 ubiquitin-protein ligase RNF128

Targets:
RNF128 stabilizes ARHGDIA by polyubiquitination. PMID 17114425
RNF128 stabilizes ARHGDIB by polyubiquitination. PMID 17114425
RNF128 destabilizes CD83 by polyubiquitination at Lys177, Lys192. PMID 19542455